Equation: 3-dehydroshikimate = 3,4-dihydroxybenzoate + H2O
Left side:
- 3-dehydroshikimate: CHEBI:16630; formula C7H7O5, charge -1; SMILES O=C([O-])C1=CC(=O)[C@@H](O)[C@H](O)C1
Right side:
- 3,4-dihydroxybenzoate: CHEBI:36241; formula C7H5O4, charge -1; SMILES O=C([O-])c1ccc(O)c(O)c1
- H2O [water]: CHEBI:15377; formula H2O, charge 0; SMILES O
Reaction SMILES (left to right): O=C([O-])C1=CC(=O)[C@@H](O)[C@H](O)C1>>O=C([O-])C1=CC(O)=C(O)C=C1.[H]O[H]
Status: approved, chemically balanced.

Enzymes curated in Swiss-Prot (5 proteins, 5 organisms):
- Bacillus anthracis: asbF (Q81RQ4; experimental; PMID:18955706)
- Neurospora crassa (strain ATCC 24698 / 74-OR23-1A / CBS 708.71 / DSM 1257 / FGSC 987): qa-4 (P07046; physiological direction left-to-right; experimental; PMID:149131)
- Pseudomonas putida (strain ATCC 47054 / DSM 6125 / CFBP 8728 / NCIMB 11950 / KT2440): quiC1 (Q88JU3; physiological direction left-to-right; experimental; PMID:27706847)
- Acinetobacter baylyi (strain ATCC 33305 / BD413 / ADP1): quiC (Q43922)
- Pseudomonas aeruginosa (strain ATCC 15692 / DSM 22644 / CIP 104116 / JCM 14847 / LMG 12228 / 1C / PRS 101 / PAO1): quiC1 (Q9I6P6; physiological direction left-to-right; curator inference; PMID:27706847)

Literature: PMID:18975921, PMID:18955706, PMID:7592351

Enzyme classification: EC 4.2.1.118, 3-dehydroshikimate dehydratase
Gene Ontology function: GO:0046565 3-dehydroshikimate dehydratase activity
Cross-references: MetaCyc DHSHIKIMATE-DEHYDRO-RXN; KEGG R01627
Rhea entry RHEA:24848.
